Reaction: (3S)-3-Isopropenyl-6-oxoheptanoate <-> (3S)-3-Isopropenyl-6-oxoheptanoyl-CoA (SABIO-RK)